Curated chemical-gene interactions, Comparative Toxicogenomics Database
Organism: Caligus rogercresseyi

Interactions in context:
- the compound binds to and results in increased activity of GLC-1 protein (PMID 25255455)

Compound: Ivermectin (MeSH D007559)
